MNXR151584: 3-oxo-5alpha-steroid:(acceptor) delta4-oxidoreductase

Reaction: AH2 + 4-Cholesten-7alpha,12alpha-diol-3-one = A + 7alpha,12alpha-Dihydroxy-5alpha-cholestan-3-one
Not balanced or not checked.
Compounds:
- AH2 (MNXM1102421; seedM:cpd11610)
- 4-Cholesten-7alpha,12alpha-diol-3-one (MNXM741572; seedM:cpd17480)
- A (MNXM35; chebi:13193), H4*, charge 0, SMILES [H][*]([H])([H])[H]
- 7alpha,12alpha-Dihydroxy-5alpha-cholestan-3-one (MNXM740558; keggC:C05458), C27H46O3, charge 0, SMILES CC(C)CCC[C@@H](C)[C@H]1CC[C@H]2[C@@H]3[C@H](O)C[C@H]4CC(=O)CC[C@]4(C)[C@H]3C[C@H](O)[C@]12C

The same reaction in each source database:
- ModelSEED rxn13992 (3-oxo-5alpha-steroid:(acceptor) delta4-oxidoreductase): AH2 + 4-Cholesten-7alpha,12alpha-diol-3-one = 7alpha,12alpha-Dihydroxy-5alpha-cholestan-3-one + A
